EC 3.5.4.27: methenyltetrahydromethanopterin cyclohydrolase (BRENDA) (part 1 of 2)
Reaction: 5,10-methenyl-5,6,7,8-tetrahydromethanopterin + H2O = 5-formyl-5,6,7,8-tetrahydromethanopterin
Class: Hydrolases > Acting on carbon-nitrogen bonds, other than peptide bonds > In cyclic amidines
Synonyms: cyclohydrolase, hydrolase, methenyltetrahydromethanopterin cyclo-, 5,10-methenyltetrahydromethanopterin cyclohydrolase, N5,N10-methenyltetrahydromethanopterin cyclohydrolase, methenyl-H4MPT cyclohydrolase, Mch, methenyltetrahydromethanopterin cyclohydrolase, methenyl-H4MPT+ cyclohydrolase, CBH37751
BRENDA pathways: methanogenesis from CO2
KEGG pathways: Methane metabolism; Microbial metabolism in diverse environments
MetaCyc pathways: formaldehyde oxidation VI (H4MPT pathway); methanogenesis from H2 and CO2; methoxylated aromatic compound degradation II; methyl-coenzyme M oxidation to CO2; reductive acetyl coenzyme A pathway II (autotrophic methanogens)

Pomper, B.K.; Vorholt, J.A.; Chistoserdova, L.; Lidstrom, M.E.; Thauer, R.K. A methenyl tetrahydromethanopterin cyclohydrolase and a methenyl tetrahydrofolate cyclohydrolase in Methylobacterium extorquens AM1 (1999), Eur. J. Biochem., 261, 475-480.
Organisms: Methylorubrum extorquens, Methylorubrum extorquens ATCC 14718 / DSM 1338 / JCM 2805 / NCIMB 9133 / AM1
Natural substrates and products: 5,10-methenyl-5,6,7,8-tetrahydromethanopterin + H2O -> ? (the enzyme might have a catabolic function in the C1-unit metabolism) [Methylorubrum extorquens, Methylorubrum extorquens ATCC 14718 / DSM 1338 / JCM 2805 / NCIMB 9133 / AM1]
Substrates and products: 5,10-methenyl-5,6,7,8-tetrahydromethanopterin + H2O -> N5-formyl-5,6,7,8-tetrahydromethanopterin [Methylorubrum extorquens, Methylorubrum extorquens ATCC 14718 / DSM 1338 / JCM 2805 / NCIMB 9133 / AM1]
Metals and ions: NaCl (presence of salts required, activity in absence of salts is only 15% of that in the presence of salts) [Methylorubrum extorquens]
KM: 0.03 mM for N5,N10-methenyl-5,6,7,8-tetrahydromethanopterin [Methylorubrum extorquens]
Specific activity: 104 µmol/min/mg [Methylorubrum extorquens]; 630 µmol/min/mg [Methylorubrum extorquens]
Subunits: dimer (2 * 33000, SDS-PAGE) [Methylorubrum extorquens]
Molecular weight: 33000 Da (2 * 33000, SDS-PAGE) [Methylorubrum extorquens]; 67000 Da (non-denaturing PAGE) [Methylorubrum extorquens]
pH optimum: 8.5 [Methylorubrum extorquens]
Temperature optimum: 40 °C [Methylorubrum extorquens]
Thermal stability: salts increase heat stability of the enzyme [Methylorubrum extorquens]; 60 °C (10 min, 50% loss of activity in absence of salts. Stable for 25 min in presence of salt, 1 M K2HPO4) [Methylorubrum extorquens]

Donnelly, M.I.; Escalante-Semerena, J.C.; Rinehart, K.L.; Wolfe, R.S. Methenyl-tetrahydromethanopterin cyclohydrolase in cell extracts of Methanobacterium (1985), Arch. Biochem. Biophys., 242, 430-439.
Organisms: Methanothermobacter thermautotrophicus
Natural substrates and products: 5,10-methenyl-5,6,7,8-tetrahydromethanopterin + H2O -> ? (enzyme is involved in the formation of methane from CO2 in Methanobacterium thermoautotrophicum)
Substrates and products: 5,10-methenyl-5,6,7,8-tetrahydromethanopterin + H2O <=> N5-formyl-5,6,7,8-tetrahydromethanopterin (product: N10-formyl-5,6,7,8-tetrahydromethanopterin is the nonenzymatic reaction product)

Dimarco, A.A.; Donnelly, M.I.; Wolfe, R.S. Purification and properties of the 5,10-methenyltetrahydromethanopterin cyclohydrolase from Methanobacterium thermoautotrophicum (1986), J. Bacteriol., 168, 1372-1377.
Organisms: Methanothermobacter thermautotrophicus
Substrates and products: 5,10-methenyl-5,6,7,8-tetrahydromethanopterin + H2O <=> N5-formyl-5,6,7,8-tetrahydromethanopterin (the methenyl derivative is favored over 5-formyltetrahydromethanopterin)
Metals and ions: Mg2+ (stimulates)
Inhibitors (-): 10-Formyltetrahydromethanopterin; Mn(CH3COO)2
Subunits: dimer (2 * 41000, SDS-PAGE)
Molecular weight: 41000 Da (2 * 41000, SDS-PAGE); 82000 Da (gel filtration)

te Boemmelstroet, B.W.; Hensgens, C.M.H.; Geerts, W.J.; Keltjens, J.T.; van der Drift, C.; Vogels, G.D. Purification and properties of 5,10-methenyltetrahydromethanopterin cyclohydrolase from Methanosarcina barkeri (1990), J. Bacteriol., 172, 564-571.
Organisms: Methanosarcina barkeri
Substrates and products: 5,10-methenyl-5,6,7,8-tetrahydromethanopterin + H2O <=> N5-formyl-5,6,7,8-tetrahydromethanopterin
Metals and ions: Mg2+ (9-18 mM: no stimulation)
KM: 0.57 mM for N5,N10-methenyl-5,6,7,8-tetrahydromethanopterin
Specific activity: 470 µmol/min/mg
Subunits: dimer (2 * 41000, SDS-PAGE)
Molecular weight: 41000 Da (2 * 41000, SDS-PAGE); 82000 Da (non-denaturing PAGE)
Stability: detergents are essential for stability
Oxidation stability: stable to oxygen; the purified enzyme is more resistant to inactivation by O2 than the enzyme in cell extract

Klein, A.R.; Breitung, J.; Linder, D.; Stetter, K.O.; Thauer, R.K. N5,N10-Methenyltetrahydromethanopterin cyclohydrolase from the extremely thermophilic sulfate reducing Archaeoglobus fulgidus: comparison of its properties with those of the cyclohydrolase from the extremely thermophilic Methanopyrus kandleri (1993), Arch. Microbiol., 159, 213-219.
Organisms: Archaeoglobus fulgidus, Methanopyrus kandleri
Substrates and products: 5,10-methenyl-5,6,7,8-tetrahydromethanopterin + H2O -> N5-formyl-5,6,7,8-tetrahydromethanopterin [Archaeoglobus fulgidus, Methanopyrus kandleri]
Metals and ions: K2HPO4 (1.5 M increases the activity 1.6fold) [Archaeoglobus fulgidus]; K2HPO4 (1.5 M K2HPO4 required for optimal activity) [Methanopyrus kandleri]; Na2SO4 (1 M, can substitute for K2HPO4 in stimulation) [Archaeoglobus fulgidus]
KM: 0.22 mM for N5,N10-methenyl-5,6,7,8-tetrahydromethanopterin [Archaeoglobus fulgidus]
Specific activity: 1765 µmol/min/mg [Archaeoglobus fulgidus]
Localisation: cytoplasm [Archaeoglobus fulgidus, Methanopyrus kandleri]
Subunits: dimer (2 * 39000, SDS-PAGE) [Archaeoglobus fulgidus]
Molecular weight: 39000 Da (2 * 39000, SDS-PAGE) [Archaeoglobus fulgidus]; 80000 Da (non-denaturing PAGE) [Archaeoglobus fulgidus]
pH optimum: 8.5 [Archaeoglobus fulgidus]
Temperature optimum: 85 °C [Archaeoglobus fulgidus]
Thermal stability: no requirement of salts for thermostability [Methanopyrus kandleri]; 90 °C [Methanopyrus kandleri]; 90 °C (more than 80% loss of activity after 10 min without stabilizer, completely stable for more than 50 min with addition of 1.0 M K2HPO4) [Archaeoglobus fulgidus]; 90 °C (1.5 M K2HPO4 is required for optimal stability) [Archaeoglobus fulgidus]
Storage: -20°C, stable for several weeks [Archaeoglobus fulgidus]

Breitung, J.; Schmitz, R.A.; Stetter, K.O.; Thauer, R.K. N5,N10-Methenyltetrahydromethanopterin cyclohydrolase from the extreme thermophile Methanopyrus kandleri: increase of the catalytic efficiency (kcat/KM) and thermostability in the presence of salts (1991), Arch. Microbiol., 156, 517-524.
Organisms: Methanopyrus kandleri
Substrates and products: 5,10-methenyl-5,6,7,8-tetrahydromethanopterin + H2O <=> N5-formyl-5,6,7,8-tetrahydromethanopterin
Metals and ions: (NH4)2SO4 (1.5 M, stimulates); ammonium sulfate (1.5 M, maximal 100fold stimulation); K2HPO4 (maximal activation by 1.5 M K2HPO4, 1 M Na2HPO4, or 1 M Na2SO4); K2HPO4 (200fold increase of activity at 1.5 M); K2SO4 (0.8 M stimulates); K2SO4 (0.8 M, maximal 100fold stimulation); KCl (2.5 M stimulates); KCl (2.5 M, maximal 100fold stimulation); Na2HPO4 (maximal activation by 1.5 M K2HPO4, 1 M Na2HPO4 or 1 M Na2SO4); Na2SO4 (maximal activation by 1.5 M K2HPO4, 1 M Na2HPO4 or 1 M Na2SO4); NaCl (2.0 M, stimulates); NaCl (2 M, maximal 100fold stimulation); NH4Cl (optimal concentration is 0.3 M); Sodium phosphate (1 M, 200fold stimulation)
KM: effect of salts on Km; 0.1 mM for N5,N10-methenyl-5,6,7,8-tetrahydromethanopterin (1 M K2HPO4); 0.14 mM for N5,N10-methenyl-5,6,7,8-tetrahydromethanopterin (0.6 M K2HPO4); 0.2 mM for N5,N10-methenyl-5,6,7,8-tetrahydromethanopterin (0.3 M K2HPO4); 2 mM for N5,N10-methenyl-5,6,7,8-tetrahydromethanopterin
Specific activity: 5026 µmol/min/mg
Subunits: monomer (1 * 41500, SDS-PAGE)
Molecular weight: 41500 Da (1 * 41500, SDS-PAGE); 42000 Da (non-denaturing PAGE)
pH optimum: 8
Temperature optimum: 95 °C
Thermal stability: 90 °C (thermostable up to 90°C at 0.04 M K2HPO4); 90 °C (60 min, 50 mM tricine/KOH, pH 8, stable)
Stability: addition of K2HPO4 or other salts prevents inactivation, relatively low concentrations of the salt, below 0.1 mM, are required for the stabilization, potassium salts being more effective than ammonium and sodium salts, at concentrations above 0.5 M, which are required for maximal activity the thermostability decreases again
Storage: -20°C, under N2, 50 mM Tris/HCl buffer, pH 7, containing 1.3 M KCl, no loss of activity for several months; -20°C, under N2, in 50 mM Tris/HCl, pH 7, containing 1.3 M KCl, stable for several months; 0°C, both under anaeobic and aerobic conditions, the enzyme also loses very little activity within 24 h; 0°C, both under anaerobic and anaerobic conditions, stable for 24 h
Oxidation stability: the purified enzyme is more resistant to inactivation by O2 than the enzyme in cell extract

Grabarse, W.; Vaupel, M.; Vorholt, J.A.; Shima, S.; Thauer, R.K.; Wittershagen, A.; Bourenkov, G.; Bartunik, H.D.; Ermler, U. The crystal structure of methenyltetrahydromethanopterin cyclohydrolase from the hyperthermophilic archaeon Methanopyrus kandleri (1999), Structure Fold. Des., 7, 1257-1268.
Organisms: Methanopyrus kandleri
Substrates and products: 5,10-methenyl-5,6,7,8-tetrahydromethanopterin + H2O -> N5-formyl-5,6,7,8-tetrahydromethanopterin

Vaupel, M.; Vorholt, J.A.; Thauer, R.K. Overproduction and one-step purification of the N5,N10-methenyltetrahydromethanopterin cyclohydrolase (Mch) from the hyperthermophilic Methanopyrus kandleri (1998), Extremophiles, 2, 15-22.
Organisms: Methanocaldococcus jannaschii, Methanopyrus kandleri, Methanosarcina barkeri, Methanothermobacter thermautotrophicus
Natural substrates and products: 5,10-methenyl-5,6,7,8-tetrahydromethanopterin + H2O -> ? [Methanosarcina barkeri, Methanopyrus kandleri]; 5,10-methenyl-5,6,7,8-tetrahydromethanopterin + H2O -> ? (enzyme is involved in methanogenesis from CO2 and H2, which represents the energy metabolism) [Methanothermobacter thermautotrophicus]
Substrates and products: 5,10-methenyl-5,6,7,8-tetrahydromethanopterin + H2O -> N5-formyl-5,6,7,8-tetrahydromethanopterin [Methanosarcina barkeri, Methanothermobacter thermautotrophicus, Methanocaldococcus jannaschii, Methanopyrus kandleri]
KM: 0.03 mM for N5,N10-methenyl-5,6,7,8-tetrahydromethanopterin (recombinant enzyme) [Methanopyrus kandleri]; 0.04 mM for N5,N10-methenyl-5,6,7,8-tetrahydromethanopterin [Methanopyrus kandleri]
Specific activity: 5410 µmol/min/mg [Methanopyrus kandleri]
Subunits: ? * 41000, SDS-PAGE [Methanopyrus kandleri]
Molecular weight: 41000 Da (? * 41000, SDS-PAGE) [Methanopyrus kandleri]
Thermal stability: 90 °C (pH 8.0, 40 mM K2HPO4, stable up to) [Methanopyrus kandleri]
Cloning: expression in Escherichia coli [Methanopyrus kandleri]

Vorholt, J.A.; Christoserdova, L.; Stolyar, S.M.; Thauer, R.K.; Lidstrom, M.E. Distribution of tetrahydromethanopterin-dependent enzymes in methylotrophic bacteria and phylogeny of methenyl tetrahydromethanopterin cyclohydrolase (1999), J. Bacteriol., 181, 5750-5757.
Organisms: Hyphomicrobium methylovorum, Methylobacillus flagellatus, Methylobacterium organophilum, Methylophilus methylotrophus, Methylophilus methylotrophus AS1, Methylorubrum extorquens, Methylorubrum extorquens ATCC 14718 / DSM 1338 / JCM 2805 / NCIMB 9133 / AM1, Methylosinus trichosporium, Xanthobacter autotrophicus, Xanthobacter flavus, Xanthobacter flavus H4-14, Methylococcus capsulatus, Methylococcus capsulatus Bath, Methylococcus thermophilus, Methylococcus thermophilus IIIp, Methylomicrobium album, Methylomicrobium album BG8, Methylomonas rubra, Methylomonas rubra 15sh
Protein: mch (Q9RPW8) (Bath) [Methylococcus capsulatus, Methylococcus capsulatus Bath]; IIIp [Methylococcus thermophilus, Methylococcus thermophilus IIIp]; BG8 [Methylomicrobium album, Methylomicrobium album BG8]; mch (Q9RPW2) (15sh) [Methylomonas rubra, Methylomonas rubra 15sh]
Substrates and products: 5,10-methenyl-5,6,7,8-tetrahydromethanopterin + H2O -> N5-formyl-5,6,7,8-tetrahydromethanopterin [Methylophilus methylotrophus, Xanthobacter flavus, Hyphomicrobium methylovorum, Methylosinus trichosporium, Methylorubrum extorquens, Xanthobacter autotrophicus, Methylobacterium organophilum, Methylobacillus flagellatus, Methylococcus thermophilus, Methylomicrobium album, Methylomonas rubra, Methylococcus capsulatus, Methylorubrum extorquens ATCC 14718 / DSM 1338 / JCM 2805 / NCIMB 9133 / AM1, Methylococcus capsulatus Bath, Methylophilus methylotrophus AS1, Methylomicrobium album BG8, Methylococcus thermophilus IIIp, Xanthobacter flavus H4-14]

Mukhopadhyay, B.; Purwantini, E.; Daniels, L. Effect of methanogenic substrates on coenzyme f420-dependent N5,N10-methylene-H4MPT dehydrogenase, N5,N10-methenyl-H4MPT cyclohydrolase and F420-reducing hydrogenase activities in Methanosarcina barkeri (1993), Arch. Microbiol., 159, 141-146.
Organisms: Methanosarcina barkeri, Methanosarcina barkeri Fusaro / DSM 804
Natural substrates and products: 5,10-methenyl-5,6,7,8-tetrahydromethanopterin + H2O -> ? (in acetate-grown cells the cyclohydrolase level is lowered 2 to 3fold, in cultures growing on acetate supplemented with methanol or H2CO cyclohydrolase activity level increases 3 to 4fold) [Methanosarcina barkeri, Methanosarcina barkeri Fusaro / DSM 804]
Substrates and products: 5,10-methenyl-5,6,7,8-tetrahydromethanopterin + H2O -> N5-formyl-5,6,7,8-tetrahydromethanopterin [Methanosarcina barkeri, Methanosarcina barkeri Fusaro / DSM 804]

Shima, S.; Thauer, R.K. Tetrahydromethanopterin-specific enzymes from Methanopyrus kandleri (2001), Methods Enzymol., 331, 317-353.
Organisms: Methanocaldococcus jannaschii, Methanosarcina barkeri, Methanothermobacter thermautotrophicus, Methanothermus fervidus, Methylorubrum extorquens, Methanopyrus kandleri
Protein: gene mch [Methanopyrus kandleri]
Natural substrates and products: formyl-tetrahydromethanopterin <=> methenyl-tetrahydromethanopterin + H2O [Methanosarcina barkeri, Methanothermobacter thermautotrophicus, Methanocaldococcus jannaschii, Methanothermus fervidus, Methanopyrus kandleri, Methylorubrum extorquens]
Substrates and products: formyl-tetrahydromethanopterin <=> methenyl-tetrahydromethanopterin + H2O (substrate isolated and purified from Methanobacterium thermoautotrophicum, overview) [Methanopyrus kandleri]
Cofactors: the enzyme contains no prothetic group [Methanopyrus kandleri]
Metals and ions: lyotrophic salts at high concentrations above 1 M are required for enzyme activity, but not for stability, 200fold activation [Methanopyrus kandleri]; lyotrophic salts at high concentrations above 1 M are required for enzyme activity, but not for stability, 2fold activation [Methanothermus fervidus]; lyotrophic salts at high concentrations above 1 M are required for enzyme activity, but not for stability, 4fold activation [Methanosarcina barkeri]; lyotrophic salts at high concentrations above 1 M are required for enzyme activity, but not for stability, 65fold activation [Methanothermobacter thermautotrophicus]; lyotrophic salts at high concentrations above 1 M are required for enzyme activity, but not for stability, 7fold activation [Methylorubrum extorquens]
KM: 0.03 mM for formyl-tetrahydromethanopterin [Methylorubrum extorquens]; 0.04 mM for formyl-tetrahydromethanopterin (pH 8.0, 65°C) [Methanopyrus kandleri]; 0.22 mM for formyl-tetrahydromethanopterin [Methanothermus fervidus]
Specific activity: 5000 µmol/min/mg (above, purified native enzyme) [Methanopyrus kandleri]
Source tissue: optimal growth temperature is 30°C [Methylorubrum extorquens]; optimal growth temperature is 37°C [Methanosarcina barkeri]; optimal growth temperature is 65°C [Methanothermobacter thermautotrophicus]; optimal growth temperature is 83°C [Methanothermus fervidus]; optimal growth temperature is 85°C [Methanocaldococcus jannaschii]; optimal growth temperature is 98°C [Methanopyrus kandleri]
Subunits: x * 34899, sequence calculation [Methanocaldococcus jannaschii]; dimer (2 * 33282, sequence calculation, 2 * 33000, SDS-PAGE) [Methylorubrum extorquens]; dimer (2 * 34246, sequence calculation, 2 * 41000, SDS-PAGE) [Methanothermobacter thermautotrophicus]; dimer (2 * 34851, sequence calculation, 2 * 39000, SDS-PAGE) [Methanothermus fervidus]; dimer (2 * 34889, sequence calculation, 2 * 41000, SDS-PAGE) [Methanosarcina barkeri]; trimer (3 * 33972, sequence calculation, 3 * 41500, SDS-PAGE) [Methanopyrus kandleri]
Molecular weight: 33000 Da (2 * 33282, sequence calculation, 2 * 33000, SDS-PAGE) [Methylorubrum extorquens]; 33282 Da (2 * 33282, sequence calculation, 2 * 33000, SDS-PAGE) [Methylorubrum extorquens]; 33972 Da (3 * 33972, sequence calculation, 3 * 41500, SDS-PAGE) [Methanopyrus kandleri]; 34246 Da (2 * 34246, sequence calculation, 2 * 41000, SDS-PAGE) [Methanothermobacter thermautotrophicus]; 34851 Da (2 * 34851, sequence calculation, 2 * 39000, SDS-PAGE) [Methanothermus fervidus]; 34889 Da (2 * 34889, sequence calculation, 2 * 41000, SDS-PAGE) [Methanosarcina barkeri]; 34899 Da (x * 34899, sequence calculation) [Methanocaldococcus jannaschii]; 39000 Da (2 * 34851, sequence calculation, 2 * 39000, SDS-PAGE) [Methanothermus fervidus]; 41000 Da (2 * 34246, sequence calculation, 2 * 41000, SDS-PAGE) [Methanothermobacter thermautotrophicus]; 41000 Da (2 * 34889, sequence calculation, 2 * 41000, SDS-PAGE) [Methanosarcina barkeri]; 41500 Da (3 * 33972, sequence calculation, 3 * 41500, SDS-PAGE) [Methanopyrus kandleri]
pH optimum: 8 (assay at) [Methanopyrus kandleri]
Temperature optimum: optimal growth temperature of the organism is 30°C [Methylorubrum extorquens]; optimal growth temperature of the organism is 37°C [Methanosarcina barkeri]; optimal growth temperature of the organism is 65°C [Methanothermobacter thermautotrophicus]; optimal growth temperature of the organism is 83°C [Methanothermus fervidus]; optimal growth temperature of the organism is 85°C [Methanocaldococcus jannaschii]; optimal growth temperature of the organism is 98°C [Methanopyrus kandleri]; 40 °C [Methylorubrum extorquens]; 50 °C [Methanosarcina barkeri]; 85 °C [Methanothermus fervidus]; 95 °C [Methanopyrus kandleri]
pI: 3.8 (amino acid sequence calculation) [Methanopyrus kandleri]; 4.2 (amino acid sequence calculation) [Methanothermobacter thermautotrophicus]; 4.3 (amino acid sequence calculation) [Methanosarcina barkeri, Methanothermus fervidus]; 4.8 (amino acid sequence calculation) [Methylorubrum extorquens]; 5.5 (amino acid sequence calculation) [Methanocaldococcus jannaschii]
Thermal stability: 60 °C (stable up to) [Methanosarcina barkeri, Methylorubrum extorquens]; 65 °C (stable up to) [Methanothermobacter thermautotrophicus]; 90 °C (stable up to) [Methanothermus fervidus]; 90 °C (stable at 90°C and above) [Methanopyrus kandleri]
Storage: -20°C, purified native enzyme, 1.32 M KCl, 50 mM Tris-HCl, pH 7.0, under N2 atmosphere, several months without significaant loss of activity [Methanopyrus kandleri]
Oxidation stability: the enzyme is slowly inactivated under oxic conditions [Methanopyrus kandleri]
Crystal structure: purified recombinant enzyme, X-ray diffraction structure determination and analysis at 2.0 A resolution [Methanopyrus kandleri]
Cloning: gene mch, DNA and amino acid sequence determination, overexpression in Escherichia coli strain BL21(DE3) [Methanopyrus kandleri]
Purification: recombinant enzyme from Escherichia coli strain BL21(DE3) by ammonium sulfate fractionation and ion exchange chromatography, native enzyme over 600fold from cell supernatant by ammonium sulfate fractionation and two steps of ion exchange chromatography, purification requires anaerobic conditions, the enzyme is completely soluble at 80% saturated ammonium sulfate [Methanopyrus kandleri]
Names used: Mch [Methanosarcina barkeri, Methanothermobacter thermautotrophicus, Methanocaldococcus jannaschii, Methanothermus fervidus, Methanopyrus kandleri, Methylorubrum extorquens]; N5,N10-methenyltetrahydromethanopterin cyclohydrolase [Methanosarcina barkeri, Methanothermobacter thermautotrophicus, Methanocaldococcus jannaschii, Methanothermus fervidus, Methanopyrus kandleri, Methylorubrum extorquens]

Shih, C.J.; Lai, M.C. Differentially expressed genes after hyper- and hypo-salt stress in the halophilic archaeon Methanohalophilus portucalensis (2010), Can. J. Microbiol., 56, 295-307.
Organisms: Methanohalophilus portucalensis, Methanohalophilus portucalensis FDF1
Protein: A5JHE4 (DSM7471, originally isolated from the solar saltern of Figueria da Foz, Portugal) [Methanohalophilus portucalensis, Methanohalophilus portucalensis FDF1]
Natural substrates and products: 5,10-methenyl-5,6,7,8-tetrahydromethanopterin + H2O -> 5-formyl-5,6,7,8-tetrahydromethanopterin [Methanohalophilus portucalensis, Methanohalophilus portucalensis FDF1]
Substrates and products: 5,10-methenyl-5,6,7,8-tetrahydromethanopterin + H2O -> 5-formyl-5,6,7,8-tetrahydromethanopterin (enzyme residue Lys77 binds to the phosphate moiety of substrate moiety H4MPT) [Methanohalophilus portucalensis, Methanohalophilus portucalensis FDF1]
Function: metabolism (several of the differentially expressed genes during long-term hyper- or hypo-salt stress are related to the unique energy-acquiring methanogenesis pathway in this organism, including the transmembrane protein MttP, cobalamin biosynthesis protein, methenyl-H4MPT cyclohydrolase and monomethylamine methyltransferase. The methenyl-H4MPT cyclohydrolase participates in the pathway of methyl-group oxidation for transferring methanogenesis substrates into biosynthesis substrates) [Methanohalophilus portucalensis]
Expression: down-regulated (NaCl downregulates methenyl-H4MPT cyclohydrolase expression) [Methanohalophilus portucalensis]
Cloning: DNA and amino acid sequence determination and analysis, sequence comparisons to other enzymes of the methanogenesis pathway [Methanohalophilus portucalensis]
Names used: methenyl-H4MPT cyclohydrolase [Methanohalophilus portucalensis]

Vornolt, J.; Kunow, J.; Stetter, K.; Thauer, R. Enzymes and coenzymes of the carbon monoxide dehydrogenase pathway for autotrophic CO2 fixation in Archaeoglobus lithotrophicus and the lack of carbon monoxide dehydrogenase in the heterotrophic A. profundus (1995), Arch. Microbiol., 163, 112-118.
Organisms: Archaeoglobus lithotrophicus, Archaeoglobus lithotrophicus TF-2, Archaeoglobus profundus, Archaeoglobus profundus DSM 5631
Specific activity: 0.029 µmol/min/mg (pH 7.5, 65°C, cell extract) [Archaeoglobus profundus]; 1.6 µmol/min/mg (pH 7.5, 65°C, cell extract) [Archaeoglobus lithotrophicus]
Function: physiological function (the enzyme is involved in autotrophic CO2 fixation, carbon monoxide dehydrogenase pathway) [Archaeoglobus lithotrophicus, Archaeoglobus profundus]
Source tissue: culture condition:H2/sulfate-grown cell [Archaeoglobus lithotrophicus, Archaeoglobus profundus]
pH optimum: 7.5 (assay at) [Archaeoglobus lithotrophicus, Archaeoglobus profundus]
Temperature optimum: 65 °C (assay at) [Archaeoglobus lithotrophicus, Archaeoglobus profundus]

Vorholt, J.A.; Hafenbradl, D.; Stetter, K.O.; Thauer, R.K. Pathways of autotrophic CO2 fixation and of dissimilatory nitrate reduction to N2O in Ferroglobus placidus (1997), Arch. Microbiol., 167, 19-23.
Organisms: Ferroglobus placidus, Ferroglobus placidus DSM 10642
Protein: chemolithoautotrophic [Ferroglobus placidus, Ferroglobus placidus DSM 10642]
Specific activity: 10 µmol/min/mg (pH 7.5, 65°C) [Ferroglobus placidus]
Function: physiological function (the enzyme is involved in autotrophic CO2 fixation, carbon monoxide dehydrogenase pathway) [Ferroglobus placidus]
pH optimum: 7.5 (assay at) [Ferroglobus placidus]
Temperature optimum: 65 °C (assay at) [Ferroglobus placidus]

Upadhyay, V.; Demmer, U.; Warkentin, E.; Moll, J.; Shima, S.; Ermler, U. Structure and catalytic mechanism of N5,N10-methenyl-tetrahydromethanopterin cyclohydrolase (2012), Biochemistry, 51, 8435-8443.
Organisms: Archaeoglobus fulgidus
Protein: mch (O28344)
Natural substrates and products: 5,10-methenyl-5,6,7,8-tetrahydromethanopterin + H2O -> 5-formyl-5,6,7,8-tetrahydromethanopterin
Substrates and products: 5,10-methenyl-5,6,7,8-tetrahydromethanopterin + H2O -> 5-formyl-5,6,7,8-tetrahydromethanopterin (the active site is primarily built up by the segment 93:95, Arg183 and Glu186 that either interact with the catalytic water attacking 5,10-methenyl-5,6,7,8-tetrahydromethanopterin or with the formyl oxygen of 5-formyl-5,6,7,8-tetrahydromethanopterin. The catalytic function of the strictly conserved Arg183 and Glu186 is substantiated by the low enzymatic activities of the E186A, E186D, E186N, E186Q, R183A, R183Q, R183E, R183K, and R183E-E186Q variants. Glu186 most likely acts as a general base. Arg183 decisively influences the pKa value of Glu186 and the proposed catalytic water mainly by its positive charge. In addition, Glu186 appears to be also responsible for product specificity by donating a proton to the directly neighbored N10 tertiary amine of H4MPT. Thus, N10 becomes a better leaving group than N5 which implies the generation of 5-formyl-5,6,7,8-tetrahydromethanopterin)
KM: 0.025 mM for 5,10-methenyl-5,6,7,8-tetrahydromethanopterin (pH 7.6, 65°C, mutant enzyme R183E); 0.026 mM for 5,10-methenyl-5,6,7,8-tetrahydromethanopterin (pH 7.6, 65°C, mutant enzyme E186A); 0.043 mM for 5,10-methenyl-5,6,7,8-tetrahydromethanopterin (pH 7.6, 65°C, mutant enzyme R183A); 0.043 mM for 5,10-methenyl-5,6,7,8-tetrahydromethanopterin (pH 7.6, 65°C, mutant enzyme R183K); 0.043 mM for 5,10-methenyl-5,6,7,8-tetrahydromethanopterin (pH 7.6, 65°C, mutant enzyme R183Q); 0.047 mM for 5,10-methenyl-5,6,7,8-tetrahydromethanopterin (pH 7.6, 65°C, mutant enzyme K94V); 0.05 mM for 5,10-methenyl-5,6,7,8-tetrahydromethanopterin (pH 7.6, 65°C, mutant enzyme E186N); 0.055 mM for 5,10-methenyl-5,6,7,8-tetrahydromethanopterin (pH 7.6, 65°C, wild-type enzyme); 0.062 mM for 5,10-methenyl-5,6,7,8-tetrahydromethanopterin (pH 7.6, 65°C, mutant enzyme E186D); 0.077 mM for 5,10-methenyl-5,6,7,8-tetrahydromethanopterin (pH 7.6, 65°C, mutant enzyme K94E)
Function: physiological function (the enzyme catalyzes a reaction in the one-carbon energy metabolism of methanogenic, methanotrophic, and sulfate-reducing archaea and of methylotrophic bacteria)
Variants: E186A (Vmax is 0.035% of wild-type activity, Km for 5,10-methenyl-5,6,7,8-tetrahydromethanopterin is 2.1fold lower compared to wild-type value); E186D (Vmax is 0.56% of wild-type activity, Km for 5,10-methenyl-5,6,7,8-tetrahydromethanopterin is 1.1fold higher compared to wild-type value); E186N (Vmax is 0.1% of wild-type activity, Km for 5,10-methenyl-5,6,7,8-tetrahydromethanopterin is 1.1fold lower compared to wild-type value); E186Q (nearly inactive mutant enhzyme); F190V (no activity); K94E (Vmax is 86% of wild-type activity, Km for 5,10-methenyl-5,6,7,8-tetrahydromethanopterin is 1.4fold lower compared to wild-type value); K94V (Vmax is 41% of wild-type activity, Km for 5,10-methenyl-5,6,7,8-tetrahydromethanopterin is 1.2fold lower compared to wild-type value); R183a (Vmax is 0.07% of wild-type activity, Km for 5,10-methenyl-5,6,7,8-tetrahydromethanopterin is 1.3fold lower compared to wild-type value); R183E (Vmax is 0.01% of wild-type activity, Km for 5,10-methenyl-5,6,7,8-tetrahydromethanopterin is 2.2fold lower compared to wild-type value); R183E/E186Q (no activity); R183K (Vmax is 15% of wild-type activity, Km for 5,10-methenyl-5,6,7,8-tetrahydromethanopterin is 1.3fold lower compared to wild-type value); R183Q (Vmax is 0.05% of wild-type activity, Km for 5,10-methenyl-5,6,7,8-tetrahydromethanopterin is 1.3fold lower compared to wild-type value)
pH optimum: 7.6 (assay at)
Temperature optimum: 65 °C (assay at)
Crystal structure: hanging drop vapor diffusion method in an anaerobic tent with an atmosphere of 95% N2/5% H2 under low-intensity red light. X-ray structures of the substrate-free E186Q mutant enzyme, the enzyme:5,10-methenyl-5,6,7,8-tetrahydromethanopterin complex, and the E186Q mutant enzyme:5-formyl-5,6,7,8-tetrahydromethanopterin complex
Cloning: overexpression in Escherichia coli
Names used: Mch; methenyl-H4MPT+ cyclohydrolase; methenyltetrahydromethanopterin cyclohydrolase

Shima, S.; Herault, D.A.; Berkessel, A.; Thauer, R.K. Activation and thermostabilization effects of cyclic 2,3-diphosphoglycerate on enzymes from the hyperthermophilic Methanopyrus kandleri (1998), Arch. Microbiol., 170, 469-472.
Organisms: Methanopyrus kandleri
Activators (+): 2,3-bisphosphoglycerate (the potassium salts of 2,3-bisphosphoglycerate stimulates cyclohydrolase activity); 2,3-diphosphoglycerate (the activity increases with increasing 2,3-diphosphoglycerate concentrations from 30 U/mg up to a specific activity of 7,500 U/mg. The maximal activity is reached at a 2,3-diphosphoglycerate concentration of 0.75 M. At higher concentrations, the activity decreases); phosphate (the potassium salts of phosphateglycerate stimulates cyclohydrolase activity)
pH optimum: 8 (assay at)
Temperature optimum: 65 °C (assay at)
pH stability: 8 (in 0.75 M 2,3-diphosphoglycerate, the cyclohydrolase is completely stable at pH 8.0 and 90°C)
Thermal stability: at cyclic 2,3-diphosphoglycerate concentrations prevailing in the cells of Methanopyrus kandleri the enzyme is completely thermostable. At molar concentrations also the potassium salts of phosphate and of 2,3-bisphosphoglycerate, the biosynthetic precursor of cyclic 2,3-diphosphoglycerate confer thermostability to the enzymes; 90 °C (in 0.75 M 2,3-diphosphoglycerate, the cyclohydrolase is completely stable at pH 8.0 and 90°C)
Stability: at cyclic 2,3-diphosphoglycerate concentrations prevailing in the cells of Methanopyrus kandleri the enzyme is completely thermostable. At molar concentrations also the potassium salts of phosphate and of 2,3-bisphosphoglycerate, the biosynthetic precursor of cyclic 2,3-diphosphoglycerate confer thermostability to the enzymes
Oxidation stability: stable under oxic conditions
Names used: N5,N10-methenyltetrahydromethanopterin cyclohydrolase

Kojima, H.; Moll, J.; Kahnt, J.; Fukui, M.; Shima, S. A reversed genetic approach reveals the coenzyme specificity and other catalytic properties of three enzymes putatively involved in anaerobic oxidation of methane with sulfate (2014), Environ. Microbiol., 16, 3431-3442.
Organisms: uncultured archaeon
Protein: D1JGU3
Natural substrates and products: 5,10-methenyl-5,6,7,8-tetrahydromethanopterin + H2O <=> 5-formyl-5,6,7,8-tetrahydromethanopterin
Metals and ions: K+ (activity in cell extract is dependent on the presence of high concentrations of potassium phosphate. The activity in 1.0 M potassium phosphate buffer pH 7.6 is eightfold higher than that in 0.12 M potassium phosphate buffer pH 7.6)
KM: 0.06 mM for 5,10-methenyl-5,6,7,8-tetrahydromethanopterin (pH 7.6, 10°C)
Subunits: x * 34982, calculated from sequence
Molecular weight: 34982 Da (x * 34982, calculated from sequence)
pH optimum: 7.6 (assay at)
Temperature optimum: 50 °C
Temperature range: 30-70 °C (30°C: about 75% of maximal activity, 70°C: about 55% of maximal activity)
pI: 4.3 (calculated from sequence)
Cloning: expression in Escherichia coli
Names used: CBH37751; Mch